MNXR192646: (S)-Malate:(acceptor) oxidoreductase

Reaction: FADH2 (MNXM1105762) + 2 H(+) (MNXM1) + oxaloacetate (MNXM46) = (S)-malate (MNXM1107192) + FAD (MNXM1364149)
Mass and charge balanced.
Compounds:
- FADH2 (MNXM1105762; chebi:58307), C27H33N9O15P2, charge -2, SMILES CC1=CC2=C(C=C1C)N(C[C@H](O)[C@H](O)[C@H](O)COP(=O)([O-])OP(=O)([O-])OC[C@H]1O[C@@H](N3C=NC4=C3N=CN=C4N)[C@H](O)[C@@H]1O)C1=C(N2)C(=O)NC(=O)N1
- H(+) (MNXM1; mnx:PROTON), H, charge 1, SMILES [H+]
- oxaloacetate (MNXM46; chebi:16452), C4H2O5, charge -2, SMILES O=C([O-])CC(=O)C(=O)[O-]
- (S)-malate (MNXM1107192; chebi:15589), C4H4O5, charge -2, SMILES O=C([O-])C[C@H](O)C(=O)[O-]
- FAD (MNXM1364149; chebi:57692), C27H33N9O15P2, charge 0, SMILES CC1=CC2=C(C=C1C)N(C[C@H](O)[C@H](O)[C@H](O)COP(=O)(O)OP(=O)(O)OC[C@H]1O[C@@H](N3C=NC4=C3N=CN=C4N)[C@H](O)[C@@H]1O)C1=NC(=O)NC(=O)C1=N2
EC numbers: 1.1.5.4 (malate dehydrogenase (quinone))

The same reaction in each source database:
- BiGG DMALRED ((S)-Malate:(acceptor) oxidoreductase): Flavin adenine dinucleotide reduced + Oxaloacetate = Flavin adenine dinucleotide oxidized + L-Malate
- KEGG R01257 ((S)-malate:FAD oxidoreductase): (S)-Malate + FAD <=> Oxaloacetate + FADH2
- ModelSEED rxn00935 ((S)-Malate:(acceptor) oxidoreductase; (S)-Malate:FAD oxidoreductase; R01257): FAD + L-Malate = Oxaloacetate + FADH2
- VMH MALFADO: Flavin adenine dinucleotide oxidized + L-malate => Flavin adenine dinucleotide reduced + Oxaloacetate
- VMH MALFADOi: Flavin adenine dinucleotide oxidized + L-malate => Flavin adenine dinucleotide reduced + Oxaloacetate
